A mathematical model

38. MAPK_slash_MAPKK_star__slash_MAPKKthr_2: MAPK_slash_MAPKK_star__slash_MAPKKthr_slash_MAPKKthr_cplx [geometry] => MAPK_star_ [geometry] + MAPK_slash_MAPKK_star_ [geometry]
   rate = k3 * MAPK_slash_MAPKK_star__slash_MAPKKthr_slash_MAPKKthr_cplx
   with k3 = 1.5e-13 litre second^-1
39. MAPK_slash_Raf_minus_GTP_minus_Ras_star__slash_Raf_minus_GTP_minus_Ras_star__dot_1_1: MAPK_slash_MAPKK [geometry] + MAPK_slash_Raf_minus_GTP_minus_Ras_star_ [geometry] <=> MAPK_slash_Raf_minus_GTP_minus_Ras_star__slash_Raf_minus_GTP_minus_Ras_star__dot_1_slash_Raf_minus_GTP_minus_Ras_star__dot_1_cplx [geometry]
   rate = k1 * MAPK_slash_MAPKK * MAPK_slash_Raf_minus_GTP_minus_Ras_star_ - k2 * MAPK_slash_Raf_minus_GTP_minus_Ras_star__slash_Raf_minus_GTP_minus_Ras_star__dot_1_slash_Raf_minus_GTP_minus_Ras_star__dot_1_cplx
   with k1 = 3.3e-12 litre^2 10^-6 mole^-1 second^-1, k2 = 4.2e-13 litre second^-1
   Kinetics are the same as for the craf-1* activity, ie., k1=1.1e-6, k2=.42, k3 =0.105 These are based on Force et al PNAS USA 91 1270-1274 1994. These parms cannot reach the observed 4X stim of MAPK. So lets increase the affinity, ie, raise k1 10X to 1.1e-5 Lets take it back down to where it was. Back up to 5X: 5.5e-6
40. MAPK_slash_Raf_minus_GTP_minus_Ras_star__slash_Raf_minus_GTP_minus_Ras_star__dot_1_2: MAPK_slash_Raf_minus_GTP_minus_Ras_star__slash_Raf_minus_GTP_minus_Ras_star__dot_1_slash_Raf_minus_GTP_minus_Ras_star__dot_1_cplx [geometry] => MAPK_slash_MAPKK_minus_ser [geometry] + MAPK_slash_Raf_minus_GTP_minus_Ras_star_ [geometry]
   rate = k3 * MAPK_slash_Raf_minus_GTP_minus_Ras_star__slash_Raf_minus_GTP_minus_Ras_star__dot_1_slash_Raf_minus_GTP_minus_Ras_star__dot_1_cplx
   with k3 = 1.05e-13 litre second^-1
41. MAPK_slash_Raf_minus_GTP_minus_Ras_star__slash_Raf_minus_GTP_minus_Ras_star__dot_2_1: MAPK_slash_MAPKK_minus_ser [geometry] + MAPK_slash_Raf_minus_GTP_minus_Ras_star_ [geometry] <=> MAPK_slash_Raf_minus_GTP_minus_Ras_star__slash_Raf_minus_GTP_minus_Ras_star__dot_2_slash_Raf_minus_GTP_minus_Ras_star__dot_2_cplx [geometry]
   rate = k1 * MAPK_slash_MAPKK_minus_ser * MAPK_slash_Raf_minus_GTP_minus_Ras_star_ - k2 * MAPK_slash_Raf_minus_GTP_minus_Ras_star__slash_Raf_minus_GTP_minus_Ras_star__dot_2_slash_Raf_minus_GTP_minus_Ras_star__dot_2_cplx
   with k1 = 3.3e-12 litre^2 10^-6 mole^-1 second^-1, k2 = 4.2e-13 litre second^-1
   Same kinetics as other c-raf activated forms. See Force et al PNAS 91 1270-1274 1994. k1 = 1.1e-6, k2 = .42, k3 = 1.05 raise k1 to 5.5e-6
42. MAPK_slash_Raf_minus_GTP_minus_Ras_star__slash_Raf_minus_GTP_minus_Ras_star__dot_2_2: MAPK_slash_Raf_minus_GTP_minus_Ras_star__slash_Raf_minus_GTP_minus_Ras_star__dot_2_slash_Raf_minus_GTP_minus_Ras_star__dot_2_cplx [geometry] => MAPK_slash_MAPKK_star_ [geometry] + MAPK_slash_Raf_minus_GTP_minus_Ras_star_ [geometry]
   rate = k3 * MAPK_slash_Raf_minus_GTP_minus_Ras_star__slash_Raf_minus_GTP_minus_Ras_star__dot_2_slash_Raf_minus_GTP_minus_Ras_star__dot_2_cplx
   with k3 = 1.05e-13 litre second^-1
43. MAPK_slash_RGR_slash_RGR_dot_1_1: MAPK_slash_MAPKK [geometry] + MAPK_slash_RGR [geometry] <=> MAPK_slash_RGR_slash_RGR_dot_1_slash_RGR_dot_1_cplx [geometry]
   rate = k1 * MAPK_slash_MAPKK * MAPK_slash_RGR - k2 * MAPK_slash_RGR_slash_RGR_dot_1_slash_RGR_dot_1_cplx
   with k1 = 3.3e-12 litre^2 10^-6 mole^-1 second^-1, k2 = 4.2e-13 litre second^-1
   Kinetics are the same as for the craf-1* activity, ie., k1=1.1e-6, k2=.42, k3 =0.105 These are based on Force et al PNAS USA 91 1270-1274 1994. These parms cannot reach the observed 4X stim of MAPK. So lets increase the affinity, ie, raise k1 10X to 1.1e-5 Lets take it back down to where it was. Back up to 5X: 5.5e-6
44. MAPK_slash_RGR_slash_RGR_dot_1_2: MAPK_slash_RGR_slash_RGR_dot_1_slash_RGR_dot_1_cplx [geometry] => MAPK_slash_MAPKK_minus_ser [geometry] + MAPK_slash_RGR [geometry]
   rate = k3 * MAPK_slash_RGR_slash_RGR_dot_1_slash_RGR_dot_1_cplx
   with k3 = 1.05e-13 litre second^-1
45. MAPK_slash_RGR_slash_RGR_dot_2_1: MAPK_slash_MAPKK_minus_ser [geometry] + MAPK_slash_RGR [geometry] <=> MAPK_slash_RGR_slash_RGR_dot_2_slash_RGR_dot_2_cplx [geometry]
   rate = k1 * MAPK_slash_MAPKK_minus_ser * MAPK_slash_RGR - k2 * MAPK_slash_RGR_slash_RGR_dot_2_slash_RGR_dot_2_cplx
   with k1 = 3.3e-12 litre^2 10^-6 mole^-1 second^-1, k2 = 4.2e-13 litre second^-1
   Same kinetics as other c-raf activated forms. See Force et al PNAS 91 1270-1274 1994. k1 = 1.1e-6, k2 = .42, k3 = 1.05 raise k1 to 5.5e-6
46. MAPK_slash_RGR_slash_RGR_dot_2_2: MAPK_slash_RGR_slash_RGR_dot_2_slash_RGR_dot_2_cplx [geometry] => MAPK_slash_MAPKK_star_ [geometry] + MAPK_slash_RGR [geometry]
   rate = k3 * MAPK_slash_RGR_slash_RGR_dot_2_slash_RGR_dot_2_cplx
   with k3 = 1.05e-13 litre second^-1
47. MAPK_slash_MKP_minus_1_star__star__slash_MKP1_star__minus_tyr_minus_deph: MAPK_slash_MAPK_minus_tyr [geometry] => MAPK_slash_MAPK [geometry]
   modifier: MAPK_slash_MKP_minus_1_star__star_ [geometry] (raises the rate)
   rate = kcat * MAPK_slash_MKP_minus_1_star__star_ * MAPK_slash_MAPK_minus_tyr / (Km + MAPK_slash_MAPK_minus_tyr)
   with kcat = 1e-12 litre second^-1, Km = 0.0666667 litre^-1 10^-6 mole
   3 Feb 2000. Same rates as MKP-1.
48. MAPK_slash_MKP_minus_1_star__star__slash_MKP1_star__minus_thr_minus_deph: MAPK_star_ [geometry] => MAPK_slash_MAPK_minus_tyr [geometry]
   modifier: MAPK_slash_MKP_minus_1_star__star_ [geometry] (raises the rate)
   rate = kcat * MAPK_slash_MKP_minus_1_star__star_ * MAPK_star_ / (Km + MAPK_star_)
   with kcat = 1e-12 litre second^-1, Km = 0.0666667 litre^-1 10^-6 mole
   3 Feb 2000. Same rates as MKP1
49. MAPK_slash_nuc_MAPK_star__slash_MKP_minus_1_minus_synthesis_1: MAPK_slash_MKP_minus_1_minus_gene [geometry] + MAPK_slash_nuc_MAPK_star_ [geometry] <=> MAPK_slash_nuc_MAPK_star__slash_MKP_minus_1_minus_synthesis_slash_MKP_minus_1_minus_synthesis_cplx [geometry]
   rate = k1 * MAPK_slash_MKP_minus_1_minus_gene * MAPK_slash_nuc_MAPK_star_ - k2 * MAPK_slash_nuc_MAPK_star__slash_MKP_minus_1_minus_synthesis_slash_MKP_minus_1_minus_synthesis_cplx
   with k1 = 4.02e-17 litre^2 10^-6 mole^-1 second^-1, k2 = 1e-15 litre second^-1
   5 Feb 2000 This is a crude model of activation of MKP1 production by MAPK. Time-course poorly constrained: 10 min to > 100 min. Rates are further constrained by the known degradation rates of MKP-1, also in this model. Peak MKP-1 is about 10 times basal (from Brondello et al Science 286:2514 1999). Max MAPK ~.25 uM, degradation 45 min. So this enz has to provide 22nM MKP every 45 min.
50. MAPK_slash_nuc_MAPK_star__slash_MKP_minus_1_minus_synthesis_2: MAPK_slash_nuc_MAPK_star__slash_MKP_minus_1_minus_synthesis_slash_MKP_minus_1_minus_synthesis_cplx [geometry] => MKP_minus_1 [geometry] + MAPK_slash_nuc_MAPK_star_ [geometry]
   rate = k3 * MAPK_slash_nuc_MAPK_star__slash_MKP_minus_1_minus_synthesis_slash_MKP_minus_1_minus_synthesis_cplx
   with k3 = 1e-16 litre second^-1
51. MAPK_star__slash_MAPK_star__minus_feedback_1: MAPK_slash_craf_minus_1_star_ [geometry] + MAPK_star_ [geometry] <=> MAPK_star__slash_MAPK_star__minus_feedback_slash_MAPK_star__minus_feedback_cplx [geometry]
   rate = k1 * MAPK_slash_craf_minus_1_star_ * MAPK_star_ - k2 * MAPK_star__slash_MAPK_star__minus_feedback_slash_MAPK_star__minus_feedback_cplx
   with k1 = 1.95e-12 litre^2 10^-6 mole^-1 second^-1, k2 = 4e-11 litre second^-1
   Ueki et al JBC 269(22):15756-15761 show the presence of this step, but not the rate consts, which are derived from Sanghera et al JBC 265(1):52-57, 1990, see the deriv in the MAPK* notes.
52. MAPK_star__slash_MAPK_star__minus_feedback_2: MAPK_star__slash_MAPK_star__minus_feedback_slash_MAPK_star__minus_feedback_cplx [geometry] => MAPK_slash_craf_minus_1_star__star_ [geometry] + MAPK_star_ [geometry]
   rate = k3 * MAPK_star__slash_MAPK_star__minus_feedback_slash_MAPK_star__minus_feedback_cplx
   with k3 = 1e-11 litre second^-1
53. MAPK_star__slash_MAPK_star__1: PLA2_slash_PLA2_minus_cytosolic [geometry] + MAPK_star_ [geometry] <=> MAPK_star__slash_MAPK_star__slash_MAPK_star__cplx [geometry]
   rate = k1 * PLA2_slash_PLA2_minus_cytosolic * MAPK_star_ - k2 * MAPK_star__slash_MAPK_star__slash_MAPK_star__cplx
   with k1 = 3.9e-12 litre^2 10^-6 mole^-1 second^-1, k2 = 8e-11 litre second^-1
   Km = 25uM @ 50 uM ATP and 1mg/ml MBP (huge XS of substrate) Vmax = 4124 pmol/min/ml at a conc of 125 pmol/ml of enz, so: k3 = .5/sec (rate limiting) k1 = (k2 + k3)/Km = (.5 + 0)/(25*6e5) = 2e-8 (#/cell)^-1 #s from Sanghera et al JBC 265 pp 52 , 1990. From Nemenoff et al JBC 268(3):1960-1964 - using Sanghera\'s 1e-4 ratio of MAPK to protein, we get k3 = 7/sec from 1000 pmol/min/mg fig 5
54. MAPK_star__slash_MAPK_star__2: MAPK_star__slash_MAPK_star__slash_MAPK_star__cplx [geometry] => PLA2_slash_PLA2_star_ [geometry] + MAPK_star_ [geometry]
   rate = k3 * MAPK_star__slash_MAPK_star__slash_MAPK_star__cplx
   with k3 = 2e-11 litre second^-1
55. MAPK_star__slash_MKP_minus_1_minus_phosph_1: MKP_minus_1 [geometry] + MAPK_star_ [geometry] <=> MAPK_star__slash_MKP_minus_1_minus_phosph_slash_MKP_minus_1_minus_phosph_cplx [geometry]
   rate = k1 * MKP_minus_1 * MAPK_star_ - k2 * MAPK_star__slash_MKP_minus_1_minus_phosph_slash_MKP_minus_1_minus_phosph_cplx
   with k1 = 1.95e-13 litre^2 10^-6 mole^-1 second^-1, k2 = 4e-12 litre second^-1
   3 Feb 2000. See Brondello et al Science 286:2514 1999. Rates assumed standard MAPK rates based on Sanghera et al JBC 265(1):53-57 1990. 24 Apr 2K, based on 12 Feb 2K: scaled by 0.1 to 3.25e-7,4,1
56. MAPK_star__slash_MKP_minus_1_minus_phosph_2: MAPK_star__slash_MKP_minus_1_minus_phosph_slash_MKP_minus_1_minus_phosph_cplx [geometry] => MAPK_slash_MKP_minus_1_minus_ser359_star_ [geometry] + MAPK_star_ [geometry]
   rate = k3 * MAPK_star__slash_MKP_minus_1_minus_phosph_slash_MKP_minus_1_minus_phosph_cplx
   with k3 = 1e-12 litre second^-1
57. MAPK_star__slash_MKP_minus_1_minus_phosph2_1: MAPK_slash_MKP_minus_1_minus_ser359_star_ [geometry] + MAPK_star_ [geometry] <=> MAPK_star__slash_MKP_minus_1_minus_phosph2_slash_MKP_minus_1_minus_phosph2_cplx [geometry]
   rate = k1 * MAPK_slash_MKP_minus_1_minus_ser359_star_ * MAPK_star_ - k2 * MAPK_star__slash_MKP_minus_1_minus_phosph2_slash_MKP_minus_1_minus_phosph2_cplx
   with k1 = 1.95e-13 litre^2 10^-6 mole^-1 second^-1, k2 = 4e-12 litre second^-1
   3 Feb 2000. See Brondello et al Science 286:2514 1999. Rates assumed standard MAPK rates based on Sanghera et al JBC 265(1):53-57 1990. 24 Apr 2K, based on 12 Feb 2K: Scaled x0.1 to 3.25e-7,4,1
58. MAPK_star__slash_MKP_minus_1_minus_phosph2_2: MAPK_star__slash_MKP_minus_1_minus_phosph2_slash_MKP_minus_1_minus_phosph2_cplx [geometry] => MAPK_slash_MKP_minus_1_star__star_ [geometry] + MAPK_star_ [geometry]
   rate = k3 * MAPK_star__slash_MKP_minus_1_minus_phosph2_slash_MKP_minus_1_minus_phosph2_cplx
   with k3 = 1e-12 litre second^-1
59. MKP_minus_1_slash_MKP1_minus_tyr_minus_deph: MAPK_slash_MAPK_minus_tyr [geometry] => MAPK_slash_MAPK [geometry]
   modifier: MKP_minus_1 [geometry] (raises the rate)
   rate = kcat * MKP_minus_1 * MAPK_slash_MAPK_minus_tyr / (Km + MAPK_slash_MAPK_minus_tyr)
   with kcat = 1e-12 litre second^-1, Km = 0.0666667 litre^-1 10^-6 mole
   The original kinetics have been modified to obey the k2 = 4 * k3 rule, while keeping kcat and Km fixed. As noted in the NOTES, the only constraining data point is the time course of MAPK dephosphorylation, which this model satisfies. It would be nice to have more accurate estimates of rate consts and MKP-1 levels from the literature. Effective Km : 67 nM kcat = 1.43 umol/min/mg
60. MKP_minus_1_slash_MKP1_minus_thr_minus_deph: MAPK_star_ [geometry] => MAPK_slash_MAPK_minus_tyr [geometry]
   modifier: MKP_minus_1 [geometry] (raises the rate)
   rate = kcat * MKP_minus_1 * MAPK_star_ / (Km + MAPK_star_)
   with kcat = 1e-12 litre second^-1, Km = 0.0666667 litre^-1 10^-6 mole
   See MKP1-tyr-deph
61. PPhosphatase2A_slash_craf_minus_deph_1: MAPK_slash_craf_minus_1_star_ [geometry] + PPhosphatase2A [geometry] <=> PPhosphatase2A_slash_craf_minus_deph_slash_craf_minus_deph_cplx [geometry]
   rate = k1 * MAPK_slash_craf_minus_1_star_ * PPhosphatase2A - k2 * PPhosphatase2A_slash_craf_minus_deph_slash_craf_minus_deph_cplx
   with k1 = 1.98e-12 litre^2 10^-6 mole^-1 second^-1, k2 = 2.5e-11 litre second^-1
   See parent PPhosphatase2A for parms
62. PPhosphatase2A_slash_craf_minus_deph_2: PPhosphatase2A_slash_craf_minus_deph_slash_craf_minus_deph_cplx [geometry] => MAPK_slash_craf_minus_1 [geometry] + PPhosphatase2A [geometry]
   rate = k3 * PPhosphatase2A_slash_craf_minus_deph_slash_craf_minus_deph_cplx
   with k3 = 6e-12 litre second^-1
63. PPhosphatase2A_slash_MAPKK_minus_deph_1: MAPK_slash_MAPKK_star_ [geometry] + PPhosphatase2A [geometry] <=> PPhosphatase2A_slash_MAPKK_minus_deph_slash_MAPKK_minus_deph_cplx [geometry]
   rate = k1 * MAPK_slash_MAPKK_star_ * PPhosphatase2A - k2 * PPhosphatase2A_slash_MAPKK_minus_deph_slash_MAPKK_minus_deph_cplx
   with k1 = 1.98e-12 litre^2 10^-6 mole^-1 second^-1, k2 = 2.5e-11 litre second^-1
   See: Kyriakis et al Nature 358 pp 417-421 1992 Ahn et al Curr Op Cell Biol 4:992-999 1992 for this pathway. See parent PPhosphatase2A for parms.
64. PPhosphatase2A_slash_MAPKK_minus_deph_2: PPhosphatase2A_slash_MAPKK_minus_deph_slash_MAPKK_minus_deph_cplx [geometry] => MAPK_slash_MAPKK_minus_ser [geometry] + PPhosphatase2A [geometry]
   rate = k3 * PPhosphatase2A_slash_MAPKK_minus_deph_slash_MAPKK_minus_deph_cplx
   with k3 = 6e-12 litre second^-1
65. PPhosphatase2A_slash_MAPKK_minus_deph_minus_ser_1: MAPK_slash_MAPKK_minus_ser [geometry] + PPhosphatase2A [geometry] <=> PPhosphatase2A_slash_MAPKK_minus_deph_minus_ser_slash_MAPKK_minus_deph_minus_ser_cplx [geometry]
   rate = k1 * MAPK_slash_MAPKK_minus_ser * PPhosphatase2A - k2 * PPhosphatase2A_slash_MAPKK_minus_deph_minus_ser_slash_MAPKK_minus_deph_minus_ser_cplx
   with k1 = 1.98e-12 litre^2 10^-6 mole^-1 second^-1, k2 = 2.5e-11 litre second^-1
66. PPhosphatase2A_slash_MAPKK_minus_deph_minus_ser_2: PPhosphatase2A_slash_MAPKK_minus_deph_minus_ser_slash_MAPKK_minus_deph_minus_ser_cplx [geometry] => MAPK_slash_MAPKK [geometry] + PPhosphatase2A [geometry]
   rate = k3 * PPhosphatase2A_slash_MAPKK_minus_deph_minus_ser_slash_MAPKK_minus_deph_minus_ser_cplx
   with k3 = 6e-12 litre second^-1
67. PPhosphatase2A_slash_craf_star__star__minus_deph_1: MAPK_slash_craf_minus_1_star__star_ [geometry] + PPhosphatase2A [geometry] <=> PPhosphatase2A_slash_craf_star__star__minus_deph_slash_craf_star__star__minus_deph_cplx [geometry]
   rate = k1 * MAPK_slash_craf_minus_1_star__star_ * PPhosphatase2A - k2 * PPhosphatase2A_slash_craf_star__star__minus_deph_slash_craf_star__star__minus_deph_cplx
   with k1 = 1.98e-12 litre^2 10^-6 mole^-1 second^-1, k2 = 2.5e-11 litre second^-1
   Ueki et al JBC 269(22) pp 15756-15761 1994 show hyperphosphorylation of craf, so this is there to dephosphorylate it. Identity of phosphatase is not known to me, but it may be PP2A like the rest, so I have made it so.
68. PPhosphatase2A_slash_craf_star__star__minus_deph_2: PPhosphatase2A_slash_craf_star__star__minus_deph_slash_craf_star__star__minus_deph_cplx [geometry] => MAPK_slash_craf_minus_1_star_ [geometry] + PPhosphatase2A [geometry]
   rate = k3 * PPhosphatase2A_slash_craf_star__star__minus_deph_slash_craf_star__star__minus_deph_cplx
   with k3 = 6e-12 litre second^-1
69. PLA2_slash_PLA2_minus_Ca_star__slash_kenz_1: PLA2_slash_APC [geometry] + PLA2_slash_PLA2_minus_Ca_star_ [geometry] <=> PLA2_slash_PLA2_minus_Ca_star__slash_kenz_slash_kenz_cplx [geometry]
   rate = k1 * PLA2_slash_APC * PLA2_slash_PLA2_minus_Ca_star_ - k2 * PLA2_slash_PLA2_minus_Ca_star__slash_kenz_slash_kenz_cplx
   with k1 = 1.35e-12 litre^2 10^-6 mole^-1 second^-1, k2 = 2.16e-11 litre second^-1
   10 x raise oct22 12 x oct 24, set k2 = 4 * k3
70. PLA2_slash_PLA2_minus_Ca_star__slash_kenz_2: PLA2_slash_PLA2_minus_Ca_star__slash_kenz_slash_kenz_cplx [geometry] => AA [geometry] + PLA2_slash_PLA2_minus_Ca_star_ [geometry]
   rate = k3 * PLA2_slash_PLA2_minus_Ca_star__slash_kenz_slash_kenz_cplx
   with k3 = 5.4e-12 litre second^-1
71. PLA2_slash_PIP2_minus_PLA2_star__slash_kenz_1: PLA2_slash_APC [geometry] + PLA2_slash_PIP2_minus_PLA2_star_ [geometry] <=> PLA2_slash_PIP2_minus_PLA2_star__slash_kenz_slash_kenz_cplx [geometry]
   rate = k1 * PLA2_slash_APC * PLA2_slash_PIP2_minus_PLA2_star_ - k2 * PLA2_slash_PIP2_minus_PLA2_star__slash_kenz_slash_kenz_cplx
   with k1 = 2.76e-12 litre^2 10^-6 mole^-1 second^-1, k2 = 4.416e-11 litre second^-1
   10 X raise oct 22 12 X further raise oct 24 to allow for correct conc of enzyme
72. PLA2_slash_PIP2_minus_PLA2_star__slash_kenz_2: PLA2_slash_PIP2_minus_PLA2_star__slash_kenz_slash_kenz_cplx [geometry] => AA [geometry] + PLA2_slash_PIP2_minus_PLA2_star_ [geometry]
   rate = k3 * PLA2_slash_PIP2_minus_PLA2_star__slash_kenz_slash_kenz_cplx
   with k3 = 1.104e-11 litre second^-1
73. PLA2_slash_PIP2_minus_Ca_minus_PLA2_star__slash_kenz_1: PLA2_slash_APC [geometry] + PLA2_slash_PIP2_minus_Ca_minus_PLA2_star_ [geometry] <=> PLA2_slash_PIP2_minus_Ca_minus_PLA2_star__slash_kenz_slash_kenz_cplx [geometry]
   rate = k1 * PLA2_slash_APC * PLA2_slash_PIP2_minus_Ca_minus_PLA2_star_ - k2 * PLA2_slash_PIP2_minus_Ca_minus_PLA2_star__slash_kenz_slash_kenz_cplx
   with k1 = 9e-12 litre^2 10^-6 mole^-1 second^-1, k2 = 1.44e-10 litre second^-1
   10 x raise oct 22 12 x and rescale for k2 = 4 * k3 convention oct 24 Increase further to get the match to expt, which was spoilt due to large accumulation of PLA2 in the enzyme complexed forms. Lets raise k3, leaving the others at k1 = 1.5e-5 and k2 = 144 since they are large already.
74. PLA2_slash_PIP2_minus_Ca_minus_PLA2_star__slash_kenz_2: PLA2_slash_PIP2_minus_Ca_minus_PLA2_star__slash_kenz_slash_kenz_cplx [geometry] => AA [geometry] + PLA2_slash_PIP2_minus_Ca_minus_PLA2_star_ [geometry]
   rate = k3 * PLA2_slash_PIP2_minus_Ca_minus_PLA2_star__slash_kenz_slash_kenz_cplx
   with k3 = 3.6e-11 litre second^-1
75. PLA2_slash_DAG_minus_Ca_minus_PLA2_star__slash_kenz_1: PLA2_slash_APC [geometry] + PLA2_slash_DAG_minus_Ca_minus_PLA2_star_ [geometry] <=> PLA2_slash_DAG_minus_Ca_minus_PLA2_star__slash_kenz_slash_kenz_cplx [geometry]
   rate = k1 * PLA2_slash_APC * PLA2_slash_DAG_minus_Ca_minus_PLA2_star_ - k2 * PLA2_slash_DAG_minus_Ca_minus_PLA2_star__slash_kenz_slash_kenz_cplx
   with k1 = 1.5e-11 litre^2 10^-6 mole^-1 second^-1, k2 = 2.4e-10 litre second^-1
   10 X raise oct 22 12 X raise oct 24 + conversion to k2 =4 * k3
76. PLA2_slash_DAG_minus_Ca_minus_PLA2_star__slash_kenz_2: PLA2_slash_DAG_minus_Ca_minus_PLA2_star__slash_kenz_slash_kenz_cplx [geometry] => AA [geometry] + PLA2_slash_DAG_minus_Ca_minus_PLA2_star_ [geometry]
   rate = k3 * PLA2_slash_DAG_minus_Ca_minus_PLA2_star__slash_kenz_slash_kenz_cplx
   with k3 = 6e-11 litre second^-1
77. PLA2_slash_PLA2_star__minus_Ca_slash_kenz_1: PLA2_slash_APC [geometry] + PLA2_slash_PLA2_star__minus_Ca [geometry] <=> PLA2_slash_PLA2_star__minus_Ca_slash_kenz_slash_kenz_cplx [geometry]
   rate = k1 * PLA2_slash_APC * PLA2_slash_PLA2_star__minus_Ca - k2 * PLA2_slash_PLA2_star__minus_Ca_slash_kenz_slash_kenz_cplx
   with k1 = 3e-11 litre^2 10^-6 mole^-1 second^-1, k2 = 4.8e-10 litre second^-1
   This form should be 3 to 6 times as fast as the Ca-only form. I have scaled by 4x which seems to give a 5x rise. 10x raise Oct 22 12 x oct 24, changed k2 = 4 * k3
78. PLA2_slash_PLA2_star__minus_Ca_slash_kenz_2: PLA2_slash_PLA2_star__minus_Ca_slash_kenz_slash_kenz_cplx [geometry] => AA [geometry] + PLA2_slash_PLA2_star__minus_Ca [geometry]
   rate = k3 * PLA2_slash_PLA2_star__minus_Ca_slash_kenz_slash_kenz_cplx
   with k3 = 1.2e-10 litre second^-1
79. Ras_slash_GEF_star__slash_GEF_star__minus_act_minus_ras_1: Ras_slash_GDP_minus_Ras [geometry] + Ras_slash_GEF_star_ [geometry] <=> Ras_slash_GEF_star__slash_GEF_star__minus_act_minus_ras_slash_GEF_star__minus_act_minus_ras_cplx [geometry]
   rate = k1 * Ras_slash_GDP_minus_Ras * Ras_slash_GEF_star_ - k2 * Ras_slash_GEF_star__slash_GEF_star__minus_act_minus_ras_slash_GEF_star__minus_act_minus_ras_cplx
   with k1 = 1.98e-13 litre^2 10^-6 mole^-1 second^-1, k2 = 8e-14 litre second^-1
   Kinetics same as GEF-bg-act-ras
80. Ras_slash_GEF_star__slash_GEF_star__minus_act_minus_ras_2: Ras_slash_GEF_star__slash_GEF_star__minus_act_minus_ras_slash_GEF_star__minus_act_minus_ras_cplx [geometry] => Ras_slash_GTP_minus_Ras [geometry] + Ras_slash_GEF_star_ [geometry]
   rate = k3 * Ras_slash_GEF_star__slash_GEF_star__minus_act_minus_ras_slash_GEF_star__minus_act_minus_ras_cplx
   with k3 = 2e-14 litre second^-1
81. Ras_slash_GAP_slash_GAP_minus_inact_minus_ras_1: Ras_slash_GTP_minus_Ras [geometry] + Ras_slash_GAP [geometry] <=> Ras_slash_GAP_slash_GAP_minus_inact_minus_ras_slash_GAP_minus_inact_minus_ras_cplx [geometry]
   rate = k1 * Ras_slash_GTP_minus_Ras * Ras_slash_GAP - k2 * Ras_slash_GAP_slash_GAP_minus_inact_minus_ras_slash_GAP_minus_inact_minus_ras_cplx
   with k1 = 9.996e-10 litre^2 10^-6 mole^-1 second^-1, k2 = 1e-09 litre second^-1
   From Eccleston et al JBC 268(36)pp27012-19 get Kd < 2uM, kcat - 10/sec From Martin et al Cell 63 843-849 1990 get Kd ~ 250 nM, kcat = 20/min I will go with the Eccleston figures as there are good error bars (10%). In general the values are reasonably close. k1 = 1.666e-3/sec, k2 = 1000/sec, k3 = 10/sec (note k3 is rate-limiting)
82. Ras_slash_GAP_slash_GAP_minus_inact_minus_ras_2: Ras_slash_GAP_slash_GAP_minus_inact_minus_ras_slash_GAP_minus_inact_minus_ras_cplx [geometry] => Ras_slash_GDP_minus_Ras [geometry] + Ras_slash_GAP [geometry]
   rate = k3 * Ras_slash_GAP_slash_GAP_minus_inact_minus_ras_slash_GAP_minus_inact_minus_ras_cplx
   with k3 = 1e-11 litre second^-1

Rules and equations
- PKC_minus_active = PKC_slash_PKC_minus_DAG_minus_AA_star_ + PKC_slash_PKC_minus_Ca_minus_memb_star_ + PKC_slash_PKC_minus_Ca_minus_AA_star_ + PKC_slash_PKC_minus_DAG_minus_memb_star_ + PKC_slash_PKC_minus_basal_star_ + PKC_slash_PKC_minus_AA_star_ - (PKC_minus_active_slash_PKC_minus_act_minus_raf_slash_PKC_minus_act_minus_raf_cplx + PKC_minus_active_slash_PKC_minus_inact_minus_GAP_slash_PKC_minus_inact_minus_GAP_cplx + PKC_minus_active_slash_PKC_minus_act_minus_GEF_slash_PKC_minus_act_minus_GEF_cplx)

This is Bhalla2001_MAPK_MKP1_oscillation (BioModels MODEL9071773985).

Publication: PMID 12779455 (part 2 of 2)